Kinetic measurements of one enzymatic reaction
Homo sapiens: polynucleotide adenylyltransferase (EC 2.7.7.19), TUT1 (Q9H6E5). Source: Crystal structures of U6 snRNA- specific terminal uridylyltransferase (PMID 28589955).
  forward direction

Reaction: ATP + RNA <-> Diphosphate + RNA-3'-adenine ribonucleotide (SABIO-RK)